Regulon: NtrC regulon
Species: Rhizobium leguminosarum bv. viciae 3841
Database: RegPrecise 3
Biological process: Nitrogen assimilation
Effector: Phosphorylated NtrB, signal histidine kinase
Regulator family: Fis
Regulator locus tag: RL2257
Regulog: NtrC - Rhizobiales
Regulator type: Transcription factor
Regulation mode: activator (repressor)
Size: 17 genes in 5 operons
Method: comparative genomics reconstruction; positions are relative to the first gene's start codon

Regulated operons:
Operon nrtA-nrtB-nrtC
  Site: AGCCTAAGAAATAGGCA at -227 (score 4.2)
  nrtA (pRL100344): Nitrate ABC transporter, substrate-binding component
  nrtB (pRL100345): Nitrate ABC transporter, permease component
  nrtC (pRL100346): Nitrate ABC transporter, ATP-binding component
Operon glnB-glnA
  Site: TGCCTATATTTTCATCT at -269 (score 4.2)
  glnB (RL2393): Nitrogen regulatory protein P-II
  glnA (RL2392): Glutamine synthetase type I (EC 6.3.1.2)
Operon nifR3-ntrB-ntrC
  Site: TGGCTAAAAATAATGCA at -25 (score 3.8)
  nifR3 (RL2255): Predicted oxidoreductase, FAD binding
  ntrB (RL2256): Nitrogen regulation protein NR(II) (EC 2.7.3.-)
  ntrC (RL2257): Nitrogen regulation protein NR(I), Fis family
Operon uctA-uctB-uctC-uahC-uahB-uahA-atzF
  Sites: CGCACATTTTCTGTGCA at -299 (score 4); TGATTTATAATTTGGCA at -222 (score 3.8)
  uctA (pRL90288): Urea carboxylase-related ABC transporter, substrate-binding component
  uctB (pRL90289): Urea carboxylase-related ABC transporter, permease component
  uctC (pRL90290): Urea carboxylase-related ABC transporter, ATP-binding component
  uahC (pRL90291): Urea carboxylase-related aminomethyltransferase (EC 2.1.2.10)
  uahB (pRL90292): Urea carboxylase-related aminomethyltransferase (EC 2.1.2.10)
  uahA (pRL90293): Urea carboxylase (EC 6.3.4.6)
  atzF (pRL90294): Allophanate hydrolase (EC 3.5.1.54)
Operon glnK-amtB
  Site: TGCGCGTTATTTGTGCG at -201 (score 3.8)
  glnK (RL4565): Nitrogen regulatory protein P-II
  amtB (RL4564): Ammonium transporter
